GCV1 (SGD:S000002426)
Organism: Saccharomyces cerevisiae S288C
Type: Gene Ontology causal activity model

Annotated activities:
- GCV1 has aminomethyltransferase activity [mutant phenotype: PMID 9047339]
- GCV1 acts in one-carbon metabolic process [genetic interaction, mutant phenotype: PMID 10871621]
- GCV1 acts in glycine catabolic process [mutant phenotype: PMID 9047339]
Other statements:
- GCV1 (located in mitochondrion) [high throughput direct assay: PMID 14562095]
- GCV1 (located in mitochondrion) [high throughput direct assay: PMID 14576278]
- GCV1 (located in mitochondrion) [high throughput direct assay: PMID 16823961]
- GCV1 (located in mitochondrion) [high throughput direct assay: PMID 24769239]